Possible Homo sapiens genes, matched automatically to the figure's text: DCT, TYRP1, SCD

Caption: (A) represents the melanin synthesis in human, plants, fungi and bacteria starting from tyrosine whereas; (B & C) shows melanogenesis from secondary metabolites in fungi and bacteria respectively.
Paper: Computational model for pathway reconstruction to unravel the evolutionary significance of melanin synthesis. Sudha Singh, et al. Bioinformation. 2013;9(2):94-100. PMC3563405, F1
Pathway figure: represents the melanin synthesis in human, plants, fungi and bacteria starting from tyrosine whereas; (B & C) shows melanogenesis from secondary metabolites in fungi and bacteria respectively
